PPFIA3 (protein tyrosine phosphatase, receptor type, f polypeptide (PTPRF), interacting protein (liprin), alpha 3)
Signalling relations curated in SPIKE. Organism: Homo sapiens.

Interacts with: PPFIA1 (IP) [PMID 16713569]; PIK3R1 [PMID 17474147]